# Protein S100-A10 (gene S100A10, UniProt P60903, HMDBP07984, locus 1q21); also called Calpactin I light chain, Calpactin-1 light chain, Cellular ligand of annexin II, S100 calcium-binding protein A10, p10 protein, p11

Organism: Homo sapiens
General function: Involved in calcium ion binding
Specific function: Because S100A10 induces the dimerization of ANXA2/p36, it may function as a regulator of protein phosphorylation in that the ANXA2 monomer is the preferred target (in vitro) of tyrosine- specific kinase
Domains: S_100 (PF01023)

## Associated metabolites
Calcium

## Gene Ontology
Function: ion binding; cation binding; metal ion binding; binding; calcium ion binding

## References
PMID 14702039, PMID 15489334, PMID 16710414, PMID 19608861, PMID 18083107, PMID 19534553, PMID 1831433, PMID 1533380, PMID 1386341, PMID 9886297